# menaquinone-dependent protoporphyrinogen oxidase
KEGG ortholog K00230
Symbol: hemG
EC: 1.3.5.3

Reactions catalysed
* Protoporphyrinogen IX + 3 Quinone <=> Protoporphyrin + 3 Hydroquinone (R09489)

Pathways
* Porphyrin metabolism (map00860)
* Metabolic pathways (map01100)
* Biosynthesis of secondary metabolites (map01110)
* Biosynthesis of cofactors (map01240)

Modules
* Heme biosynthesis, plants and bacteria, glutamate => heme (M00121)

Functional classification
* Enzymes > 1. Oxidoreductases > 1.3  Acting on the CH-CH group of donors > 1.3.5  With a quinone or related compound as acceptor > 1.3.5.3  protoporphyrinogen IX dehydrogenase (quinone)

Genes in model organisms
* Escherichia coli K-12 MG1655: hemG

Cross-references
* COG: COG0716
* GO: 0070819

References
* Boynton TO et al. Identification of Escherichia coli HemG as a novel, menadione-dependent flavodoxin with protoporphyrinogen oxidase activity. Biochemistry 48:6705-11 (2009) doi:10.1021/bi900850y
* Zwerschke D et al. Leishmania major possesses a unique HemG-type protoporphyrinogen IX oxidase. Biosci Rep 34:e00124 (2014) doi:10.1042/BSR20140081
